A human signalling or metabolic network element (an asterisk marks a variant)

Definition:
IV-CoA -- (IVD,ACADM) >> MCCC1/2 >> AUH >> (HMGCL,HMGCLL1) -> AcCoA

Steps:
1. IV-CoA (3-Methylbutanoyl-CoA) is converted or moved to AcCoA (Acetyl-CoA) by (IVD,ACADM), then MCCC1/2 (MCCC1+MCCC2), then AUH, then (HMGCL,HMGCLL1).

Metabolites:
- Isovaleryl-CoA (C02939)
- Acetyl-CoA (C00024)

Genes:
- IVD; isovaleryl-CoA dehydrogenase (GeneID 3712)
- ACADM; acyl-CoA dehydrogenase medium chain (GeneID 34)
- MCCC1; methylcrotonoyl-CoA carboxylase 1 (GeneID 56922)
- MCCC2; methylcrotonoyl-CoA carboxylase 2 (GeneID 64087)
- AUH; AU RNA binding methylglutaconyl-CoA hydratase (GeneID 549)
- HMGCL; 3-hydroxy-3-methylglutaryl-CoA lyase (GeneID 3155)
- HMGCLL1; 3-hydroxymethyl-3-methylglutaryl-CoA lyase like 1 (GeneID 54511)

This network is Leucine degradation.
KEGG network element N00851, Homo sapiens
Type: Reference

Network maps:
- Valine, leucine and isoleucine degradation (nt06024)

Pathways:
- Valine, leucine and isoleucine degradation (hsa00280)
